cellulose degradation locus of Caldicellulosiruptor bescii (PUL0320)

Experimentally studied polysaccharide utilization locus (dbCAN-PUL).
Substrate: cellulose
Direction: degradation
Organism: Caldicellulosiruptor bescii
Genome: CP001393.1, 1929397-1982736
Loci: Athe_1853-Athe_1871
Evidence: liquid chromatography and mass spectrometry, mass spectrometry, target decoy database analysis
PMID: 29475869+29588665+21227922
CAZyme families: CBM66|PL3_1,CBM66|PL9_1,GH10|CBM3|CBM3|GH48,GH5_8|CBM3|CBM3|CBM3|GH5_1,GH5_8|CBM3|CBM3|GH44,GH74|GH74|GH74|GH74|CBM3|CBM3|GH48,GH9|CBM3|CBM3|CBM3|GH48,GH9|CBM3|CBM3|CBM3|GH5_8,GT39,PL11|CBM3
Paper: Genus-Wide Assessment of Lignocellulose Utilization in the Extremely Thermophilic Genus Caldicellulosiruptor by Genomic, Pangenomic, and Metagenomic Analyses. 29475869, Appl Environ Microbiol. 2018 Apr 16;84(9). pii: AEM.02694-17. doi: 10.1128/AEM.02694-17. Print 2018 May 1.

Metagenomic data from Obsidian Pool (Yellowstone National Park, USA) and 13 genome sequences were used to reassess genus-wide biodiversity for the extremely thermophilic Caldicellulosiruptor The updated core genome contains 1,401 ortholog groups (average genome size for 13 species = 2,516 genes). The pangenome, which remains open with a revised total of 3,493 ortholog groups, encodes a variety of multidomain glycoside hydrolases (GHs). These include three cellulases with GH48 domains that are colocated in the glucan degradation locus (GDL) and are specific determinants for microcrystalline cellulose utilization. Three recently sequenced species, Caldicellulosiruptor sp. strain Rt8.B8 (renamed here Caldicellulosiruptor morganii), Thermoanaerobacter cellulolyticus strain NA10 (renamed here Caldicellulosiruptor naganoensis), and Caldicellulosiruptor sp. strain Wai35.B1 (renamed here Caldicellulosiruptor danielii), degraded Avicel and lignocellulose (switchgrass). C. morganii was more efficient than Caldicellulosiruptor bescii in this regard and differed from the other 12 species examined, both based on genome content and organization and in the specific domain features of conserved GHs. Metagenomic analysis of lignocellulose-enriched samples from Obsidian Pool revealed limited new information on genus biodiversity. Enrichments yielded genomic signatures closely related to that of Caldicellulosiruptor obsidiansis, but there was also evidence for other thermophilic fermentative anaerobes (Caldanaerobacter, Fervidobacterium, Caloramator, and Clostridium). One enrichment, containing 89.8% Caldicellulosiruptor and 9.7% Caloramator, had a capacity for switchgrass solubilization comparable to that of C. bescii These results refine the known biodiversity of Caldicellulosiruptor and indicate that microcrystalline cellulose degradation at temperatures above 70 degrees C, based on current information, is limited to certain members of this genus that produce GH48 domain-containing enzymes.IMPORTANCE The genus Caldicellulosiruptor contains the most thermophilic bacteria capable of lignocellulose deconstruction, which are promising candidates for consolidated bioprocessing for the production of biofuels and bio-based chemicals. The focus here is on the extant capability of this genus for plant biomass degradation and the extent to which this can be inferred from the core and pangenomes, based on analysis of 13 species and metagenomic sequence information from environmental samples. Key to microcrystalline hydrolysis is the content of the glucan degradation locus (GDL), a set of genes encoding glycoside hydrolases (GHs), several of which have GH48 and family 3 carbohydrate binding module domains, that function as primary cellulases. Resolving the relationship between the GDL and lignocellulose degradation will inform efforts to identify more prolific members of the genus and to develop metabolic engineering strategies to improve this characteristic.

Genes in order:

Athe_1853, 1-2502 (-): CAZyme, PL11 + CBM3
Athe_1854, 2692-4074 (-): CAZyme, CBM66 + PL3_1
Athe_1855, 4131-6092 (-): CAZyme, CBM66 + PL9_1
Athe_1856, 6438-8819 (-): transcription factor, HTH_AraC,HTH_AraC,DBD-SUPERFAMILY + 0035607,DBD-SUPERFAMILY + 0035607
Athe_1857, 9211-13647 (-): CAZyme, GH10 + CBM3 + CBM3 + GH48
Athe_1858, 14024-14155 (-): hypothetical protein
Athe_1859, 14245-18129 (-): CAZyme, GH5_8 + CBM3 + CBM3 + GH44
Athe_1860, 18285-23999 (-): CAZyme, GH74 + GH74 + GH74 + GH74 + CBM3 + CBM3 + GH48
Athe_1861, 24272-25294 (-): PpiC-type peptidyl-prolyl cis-trans isomerase
Athe_1862, 25367-26905 (-): KWG Leptospira repeat protein
Athe_1863, 26956-28416 (-): conserved hypothetical protein
Athe_1864, 28445-30145 (-): CAZyme, GT39
Athe_1865, 30559-34668 (-): CAZyme, GH9 + CBM3 + CBM3 + CBM3 + GH5_8
Athe_1866, 34925-39169 (-): CAZyme, GH5_8 + CBM3 + CBM3 + CBM3 + GH5_1
Athe_1867, 39325-44604 (-): CAZyme, GH9 + CBM3 + CBM3 + CBM3 + GH48
Athe_1868, 45387-45689 (-): conserved hypothetical protein
Athe_1869, 46856-47779 (-): NHL repeat containing protein
Athe_1870, 49032-50981 (-): conserved hypothetical protein
Athe_1871, 51412-53340 (-): conserved hypothetical protein